PDK1: pathway-derived functional interactions
Reactome functional interaction network. Organism: Homo sapiens.

- PDK1 acts on [catalysis] DLAT, DLD, PDHA1, PDHA2, PDHB, PDHX.
- PDK1 is functionally linked, without direction, to [same complex, shared input] CLPP, CLPX, LONP1.
- PDK1 is inhibited by (-) [inhibition, same complex] PDK2.